EC 6.3.2.27: aerobactin synthase (BRENDA)
Class: Ligases > Forming carbon-nitrogen bonds > Acid—amino-acid ligases (peptide synthases)
deleted, The activity is covered by two independent enzymes, EC 6.3.2.38 N2-citryl-N6-acetyl-N6-hydroxylysine synthase, and EC 6.3.2.39, aerobactin synthase